Octanoylated-domains (cpd27714) in ModelSEED biochemistry

formula C14H27N2O2R2, charge 1; SMILES *[NH2+][C@@H](CCCCNC(=O)CCCCCCC)C(*)=O

Synonyms: a [lipoyl-carrier protein] N6-octanoyl-L-lysine; an octanoylated protein lipoyl-domain

MetaCyc Octanoylated-domains

Formed in:
- Lipoyl-Protein + Octanoylated-Gcv-H <=> Gcv-H + Octanoylated-domains (rxn23335, EC 2.3.1.-)
- ATP + octanoate + Lipoyl-Protein <=> PPi + AMP + Octanoylated-domains (rxn26097)
- Octanoyl-ACP + Lipoyl-Protein <=> ACP + Octanoylated-domains (rxn26482, EC 2.3.1.181)
- BCCP-monomers + Octanoylated-Gcv-H <=> Gcv-H + Octanoylated-domains (rxn40803, EC 2.3.1.204)
- Octanoyl-ACP + BCCP-monomers <=> H+ + ACP + Octanoylated-domains (rxn43400, EC 2.3.1.181)
- ATP + octanoate + BCCP-monomers <=> PPi + AMP + H+ + Octanoylated-domains (rxn44377)
Consumed in:
- 2 S-Adenosyl-L-methionine + 2 H2S + Octanoylated-domains <=> 2 L-Methionine + 2 H+ + 2 5'-Deoxyadenosine + Lipoyl-Protein-N6-lipoyllysine (rxn26483, EC 2.8.1.8)
- 2 S-Adenosyl-L-methionine + 7 H+ + Octanoylated-domains + 2 Reduced-ferredoxins + Fe4S4-Cluster-Protein <=> 2 L-Methionine + 2 H2S + 2 5'-Deoxyadenosine + 4 Fe+2 + Dihydro-Lipoyl-Proteins + 2 Oxidized-ferredoxins + Iron-Sulfur-Cluster-Scaffold-Proteins (rxn42083)